Syvn1 (MGI:MGI:1921376)
Organism: Mus musculus
Type: Gene Ontology causal activity model

Annotated activities:
- Syvn1 acts causally upstream of or within response to unfolded protein [sequence orthology: PMID 12459480]
- Syvn1 acts causally upstream of or within in utero embryonic development [mutant phenotype: PMID 15611074]
- Syvn1 acts causally upstream of or within negative regulation of endoplasmic reticulum stress-induced intrinsic apoptotic signaling pathway [mutant phenotype: PMID 15611074]
- Syvn1 acts causally upstream of or within ERAD pathway [sequence orthology: GO_REF:0000008]
- Syvn1 has ubiquitin protein ligase activity [sequence orthology: GO_REF:0000008]
Other statements:
- Syvn1 (located in endoplasmic reticulum) [sequence orthology: PMID 12459480]
- Syvn1 (part of ubiquitin ligase complex) [sequence orthology: PMID 12459480]